monepantel sulfone
Capra hircus, Comparative Toxicogenomics Database, MeSH C553923

Interactions in context:
- monepantel sulfone inhibits the reaction [ABCG2 protein results in increased transport of bisbenzimide ethoxide trihydrochloride] (PMID 24389113)

Effects on cell and tissue processes:
- monepantel sulfone inhibits the reaction [ABCG2 protein affects positive regulation of transport], in Madin Darby Canine Kidney Cells (PMID 24389113)
